Pathway figure: Biotransformation of Phenolic Acids in Foods: Pathways, Key Enzymes, and Technological Applications
Paper: Biotransformation of Phenolic Acids in Foods: Pathways, Key Enzymes, and Technological Applications. Chenxi Lu, et al. Foods. 2025 Jul;14(13). PMC12248444, F1

Caption: Partial phenolic acid biotransformation pathway diagram
